EC 2.7.7.80: molybdopterin-synthase adenylyltransferase

Reaction catalysed:
- [molybdopterin-synthase sulfur-carrier protein]-C-terminal Gly-Gly + ATP + H(+) = [molybdopterin-synthase sulfur-carrier protein]-C-terminal Gly-Gly-AMP + diphosphate
Comments:
- Adenylates the C-terminus of the small subunit of the molybdopterin synthase.
- This activation is required to form the thiocarboxylated C-terminus of the active molybdopterin synthase small subunit.
- The reaction occurs in prokaryotes and eukaryotes.
- In the human, the reaction is catalyzed by the N-terminal domain of the protein MOCS3, which also includes a molybdopterin-synthase sulfurtransferase (EC 2.8.1.11) C-terminal domain.
- Formerly EC 2.7.7.n4.
Class: Transferases (EC 2.-.-.-) > Transferring phosphorus-containing groups (EC 2.7.-.-) > Nucleotidyltransferases (EC 2.7.7.-)
Rhea reactions: [molybdopterin-synthase sulfur-carrier protein]-C-terminal Gly-Gly + ATP + H(+) = [molybdopterin-synthase sulfur-carrier protein]-C-terminal Gly-Gly-AMP + diphosphate (RHEA:43616)
Cofactors recorded on its proteins: Zn(2+) (42)
Pathways recorded on its proteins:
- Cofactor biosynthesis; molybdopterin biosynthesis (43)
- tRNA modification; 5-methoxycarbonylmethyl-2-thiouridine-tRNA biosynthesis (38)
- tRNA modification (1)
- Cofactor biosynthesis; thiamine diphosphate biosynthesis (1)

Swiss-Prot proteins (46 in 44 organisms):
- Aedes aegypti (Yellowfever mosquito) (Culex aegypti): AAEL004607 (Q17CA7)
- Anopheles gambiae (African malaria mosquito): AGAP001737 (Q7PY41)
- Arabidopsis thaliana (Mouse-ear cress): MOCS3 (Q9ZNW0)
- Aspergillus clavatus (strain ATCC 1007 / CBS 513.65 / DSM 816 / NCTC 3887 / NRRL 1 / QM 1276 / 107): uba4 (A1CAZ7)
- Aspergillus fischeri (strain ATCC 1020 / DSM 3700 / CBS 544.65 / FGSC A1164 / JCM 1740 / NRRL 181 / WB 181) (Neosartorya fischeri): uba4 (A1DED8)
- Aspergillus fumigatus (strain ATCC MYA-4609 / CBS 101355 / FGSC A1100 / Af293) (Neosartorya fumigata): uba4 (Q4WV19)
- Aspergillus fumigatus (strain CBS 144.89 / FGSC A1163 / CEA10) (Neosartorya fumigata): uba4 (B0Y0P7)
- Aspergillus nidulans (strain FGSC A4 / ATCC 38163 / CBS 112.46 / NRRL 194 / M139) (Emericella nidulans): uba4 (O59954)
- Aspergillus niger (strain ATCC MYA-4892 / CBS 513.88 / FGSC A1513): uba4 (A2R3H4)
- Aspergillus oryzae (strain ATCC 42149 / RIB 40) (Yellow koji mold): uba4 (Q2TWN3)
- Aspergillus terreus (strain NIH 2624 / FGSC A1156): uba4 (Q0CFD4)
- Bacillus subtilis (strain 168): moeB (O31702)
- Bos taurus (Bovine): MOCS3 (A1A4L8)
- Caenorhabditis briggsae: moc-3 (A8WRE3)
- Caenorhabditis elegans: moc-3 (O44510)
- Culex quinquefasciatus (Southern house mosquito) (Culex pungens): CPIJ001621 (B0W377)
- Danio rerio (Zebrafish) (Brachydanio rerio): mocs3 (Q8AWD2)
- Dictyostelium discoideum (Social amoeba): mocs3 (Q55FS0)
- Drosophila ananassae (Fruit fly): Uba4 (B3MLX7)
- Drosophila grimshawi (Hawaiian fruit fly) (Idiomyia grimshawi): Uba4 (B4JBC4)
- Drosophila melanogaster (Fruit fly): Mocs3 (Q9VLJ8)
- Drosophila mojavensis (Fruit fly): Uba4 (B4KI53)
- Drosophila persimilis (Fruit fly): Uba4 (B4GKQ3)
- Drosophila pseudoobscura pseudoobscura (Fruit fly): GA24966 (B5DS72), GA12041 (Q29PG5)
- Drosophila sechellia (Fruit fly): Uba4 (B4HYP0)
- Drosophila virilis (Fruit fly): Uba4 (B4LRB9)
- Drosophila willistoni (Fruit fly): Uba4 (B4N7R4)
- Drosophila yakuba (Fruit fly): Uba4 (B4NXF7)
- Escherichia coli (strain K12): moeB (P12282)
- Gracilaria tenuistipitata var. liui (Red alga): moeB (Q6B908)
- Haemophilus influenzae (strain ATCC 51907 / DSM 11121 / KW20 / Rd): moeB (P45211)
- Homo sapiens (Human): MOCS3 (O95396)
- Mus musculus (Mouse): Mocs3 (A2BDX3)
- Ogataea parapolymorpha (strain ATCC 26012 / BCRC 20466 / JCM 22074 / NRRL Y-7560 / DL-1) (Yeast) (Hansenula polymorpha): UBA4 (W1QET1)
- Oryza sativa subsp. japonica (Rice): MOCS3 (A3ACF3)
- Porphyra purpurea (Red seaweed) (Ulva purpurea): moeB (P51335)
- Pyricularia oryzae (strain 70-15 / ATCC MYA-4617 / FGSC 8958) (Rice blast fungus) (Magnaporthe oryzae): UBA4 (A4RPM5)
- Pyropia yezoensis (Susabi-nori) (Porphyra yezoensis): moeB (Q1XDF1)
- Salmonella typhimurium (strain LT2 / SGSC1412 / ATCC 700720): moeB (Q56067)
- Sclerotinia sclerotiorum (strain ATCC 18683 / 1980 / Ss-1) (White mold) (Whetzelinia sclerotiorum): uba4 (A7F582)
- Sus scrofa (Pig): MOCS3 (A5GFZ6)
- Thermus thermophilus (strain ATCC BAA-163 / DSM 7039 / HB27): ttuC (Q72J02)
- Xenopus laevis (African clawed frog): mocs3 (Q58E95)
- Zea mays (Maize): MOCS3-1 (B6TNK6), MOCS3-2 (B4FAT0)
